Cell type: Mesophyll cell, leaf
Species: Fragaria vesca
Database: GreenCells
Tissue: leaf

Published markers (8):
- LOC101293466 (chlorophyll a-b binding protein 151, chloroplastic):  -
- LOC101297707 (chlorophyll a-b binding protein of LHCII type 1-like):  -
- LOC101299626 (fructose-bisphosphate aldolase 1, chloroplastic):  -
- LOC101300606 (fructose-bisphosphate aldolase, cytoplasmic isozyme 1):  -
- LOC101302070 (probable fructose-bisphosphate aldolase 3, chloroplastic):  -
- LOC101303242 (chlorophyll a-b binding protein of LHCII type 1-like):  -
- LOC101309852 (chlorophyll a-b binding protein of LHCII type 1-like):  -
- LOC1013LOC10140:  -
